Isochorismate
KEGG compound C00885
Also called: Isochorismic acid

Properties:
- Formula: C10H10O6
- Exact mass: 226.0477
- Mol weight: 226.18

Reactions:
- Chorismate <=> Isochorismate (R01717, EC 5.4.4.2)
- Isochorismate + H2O <=> (2S,3S)-2,3-Dihydro-2,3-dihydroxybenzoate + Pyruvate (R03037, EC 3.3.2.1)
- Isochorismate <=> Salicylate + Pyruvate (R06602, EC 4.2.99.21)
- Isochorismate + 2-Oxoglutarate <=> 2-Succinyl-5-enolpyruvyl-6-hydroxy-3-cyclohexene-1-carboxylate + CO2 (R08165, EC 2.2.1.9)

Pathways:
- Ubiquinone and other terpenoid-quinone biosynthesis (map00130)
- Biosynthesis of siderophore group nonribosomal peptides (map01053)
- Biosynthesis of phenylpropanoids (map01061)
- Biosynthesis of plant hormones (map01070)
- Metabolic pathways (map01100)
- Biosynthesis of secondary metabolites (map01110)
- Biosynthesis of cofactors (map01240)

Modules:
- Menaquinone biosynthesis, chorismate (+ polyprenyl-PP) => menaquinol (M00116)
- Phylloquinone biosynthesis, chorismate (+ phytyl-PP) => phylloquinol (M00932)

Cross-references:
- CAS: 22642-82-6
- PubChem: 4141
- ChEBI: 17582 29780
- KNApSAcK: C00000734
- PDB-CCD: ISC[PDBj]
- J-GLOBAL: J389.211E
